Bbof1, Bc002059, Gm10419, GM17102, Gm12731 mouse PMID:37494937
Organism: Mus musculus
Type: Gene Ontology causal activity model

Activities:
1. activity of Dubr [PMID 37494937]
   occurs in: dorsal root ganglion [PMID 37494937]
   is causally upstream of or within axonogenesis [PMID 37494937]

2. activity of Dubr [PMID 37494937]
   occurs in: cortical interneuron [PMID 37494937]
   is causally upstream of or within central nervous system neuron axonogenesis [PMID 37494937]

3. activity of Dubr [PMID 37494937]
   is causally upstream of or within neuron development [PMID 37494937]

4. activity of Dubr [PMID 37494937]
   is causally upstream of or within protein stabilization [PMID 37494937]

5. activity of Dubr [PMID 37494937]
   is causally upstream of or within translation [PMID 37494937]

6. activity of Dubr [PMID 37494937]
   occurs in: dorsal root ganglion [PMID 37494937]

7. activity of Dubr [PMID 37494937]
   occurs in: cerebral cortex [PMID 37494937]

8. activity of Dubr [PMID 37494937]
   is causally upstream of or within neuron migration [PMID 37494937]

9. activity of Dubr [PMID 37494937]
   is causally upstream of or within gene expression [PMID 37494937]

10. activity of BC002059 [PMID 37494937]
   occurs in: dorsal root ganglion [PMID 37494937]

11. activity of Gm17102 [PMID 37494937]
   occurs in: dorsal root ganglion [PMID 37494937]

12. activity of Gm10419 [PMID 37494937]
   occurs in: nervous system [PMID 37494937]

13. activity of MGI:3649483 [PMID 37494937]
   occurs in: nervous system [PMID 37494937]

14. activity of Dubr [PMID 37494937]
   occurs in: cytoplasm [PMID 37494937]

15. activity of Dubr [PMID 37494937]
   occurs in: nucleus [PMID 37494937]

16. protein-containing complex binding, enabled by Dubr [PMID 37494937]

Gene products: BC002059, Dubr, Gm10419, Gm17102, MGI:3649483